Protein-With-N-Terminal-Met (cpd27959) in ModelSEED biochemistry

formula C7H13N2O2R2S, charge 1; SMILES *C(=O)[C@H](*)NC(=O)[C@@H]([NH3+])CCSC

Synonyms: a peptide with an N-terminal L-methionine

MetaCyc Protein-With-N-Terminal-Met

Consumed in:
- H2O + Protein-With-N-Terminal-Met <=> L-Methionine + H+ + Peptides (rxn18031, EC 3.4.11.18)
- H2O + Protein-With-N-Terminal-Met <=> L-Methionine + N-Terminal amino acid (rxn42794)